Pathway figure: MFF-AE model
Paper: MFF-AE: Enhanced Quality Control for Proteomics Mass Spectrometry Data via Multi-Scale Feature Fusion. Guangkui Fan, et al. Int J Mol Sci. 2026 Mar;27(5). PMC12984335, F5

Caption: Overview of the MFF-AE model. Raw MS data undergo MaxQuant (MQ) processing, followed by regularization and imputation, to form the input matrix (BS × FeatN). Encoder Layer-1 projects the input into shallow features (BS × F1), which then diverge into two parallel pathways: (I) a Global Pathway (lower branch), where Encoder Layer-2 extracts high-level semantic representations (BS × F2); and (II) a Multi-Scale Feature Fusion Module (upper branch), where features are partitioned into G subgroups (BS × G × F1) to capture local, fine-grained patterns. The global and local features are integrated via a fusion layer and reconstructed by the decoder. A Class-Specific Identification Module applies an auxiliary classification loss on the global representation (Encoder Layer-2 output) to refine discriminability. Solid arrows indicate the main data flow, while dashed arrows represent loss calculations of inputs. Abbreviations: MS, mass spectrometry; BS, Batch Size; FeatN, Feature Dimension (number of proteins); F1/F2, Feature dimensions of intermediate layers; G, Number of feature groups; BN, Batch Normalization; ReLU, Rectified Linear Unit; MQ, MaxQuant
